Organism: Homo sapiens
Source: miRTarBase
Content: experimentally tested microRNA to target interactions; genes are those of the organism named

Weak evidence from HITS-CLIP, PMID 21572407 (1):
BACH2

Weak evidence from HITS-CLIP, PMID 23313552 (2):
TNFRSF10B CAV1

Weak evidence from HITS-CLIP, PMID 23824327 (3):
- DUSP10 (dual specificity phosphatase 10)
- ENO4 (enolase 4)
- KCNMB4 (potassium calcium-activated channel subfamily M regulatory beta subunit 4)

Weak evidence from HITS-CLIP, PMID 27418678 (2):
- GRIK2 (glutamate ionotropic receptor kainate type subunit 2)
- PARD3 (par-3 family cell polarity regulator)

Weak evidence from PAR-CLIP, PMID 20371350 (3):
CELF1 CEP97 IRF2BP2

Weak evidence from PAR-CLIP, PMID 21572407 (7):
ARPP19, BLMH, CA8, EGLN1, PPP1R3B, PTPRD, TENT4A

Weak evidence from PAR-CLIP, PMID 22012620 (1):
- ELAVL2 (ELAV like RNA binding protein 2)

Weak evidence from PAR-CLIP, PMID 22100165 (3):
- CDKL2 (cyclin dependent kinase like 2)
- PCDHA6 (protocadherin alpha 6)
- TUT4 (terminal uridylyl transferase 4)

Weak evidence from PAR-CLIP, PMID 23446348 (7):
ADCY9, CRADD, DNASE2, HOXA10, LAMC1, PRRX1, SHOX2

Weak evidence from PAR-CLIP, PMID 23592263 (8):
- PRELP (proline and arginine rich end leucine rich repeat protein)
- SPRED1 (sprouty related EVH1 domain containing 1)
- TMEM126B (transmembrane protein 126B)
- PNRC1 (proline rich nuclear receptor coactivator 1)
- CDC25B (cell division cycle 25B)
- PTEN (phosphatase and tensin homolog)
- IVNS1ABP (influenza virus NS1A binding protein)
- FOXN2 (forkhead box N2)

Weak evidence from PAR-CLIP, PMID 27292025 (1):
MBD5

microRNA: hsa-miR-4791
